Organism: Clostridium nexile DSM 1787
Source: RegPrecise 3
Regulator type: RNA regulatory element
Size: 1 genes in 1 operons
Method: comparative genomics reconstruction; positions are relative to the first gene's start codon

Regulated operons:
Operon tyrS
  Element: AAACGGCGAAGAAAA... at -352 (score 107.5)
  tyrS (CLONEX_01102): Tyrosyl-tRNA synthetase (EC 6.1.1.1) ## cluster 1

Regulon: T-box(Tyr) regulon
Biological process: Amino acid metabolism
Effector: Tyr-tRNA
Regulator family: RF00230
Regulog: T-box(Tyr) - Clostridiaceae
